# alpha-L-rhamnosyl-(1->4)-D-glucuronate lyase
KEGG reaction R13297

Equation
alpha-L-Rhamnosyl-(1->4)-D-glucuronate <=> L-Rhamnose + 4-Deoxy-L-threo-hex-4-enopyranuronate

Compounds
L-Rhamnose (C00507, C6H12O5)
4-Deoxy-L-threo-hex-4-enopyranuronate (C22712, C6H8O6)
alpha-L-Rhamnosyl-(1->4)-D-glucuronate (C22899)

Enzymes
alpha-L-rhamnosyl-(1->4)-D-glucuronate lyase (EC 4.2.2.28)

Orthologs
alpha-L-rhamnosyl-(1->4)-beta-D-glucuronate lyase (FORHAM, K26349)
